Metabolic factors in the development of DKD
Pathomechanisms of Diabetic Kidney Disease. Satyesh K. Sinha, et al. J Clin Med. 2023 Dec;12(23). PMC10707303, F2

Role of metabolic factors in the development of DKD. The diagram depicts the impact of metabolic disruptions in hyperglycemia on various pathways, namely PKC, AGE, hexosamine, and the polyol pathway. The PKC pathway is linked to heightened production of ECM, especially collagen IV, leading to the expansion of mesangial cells and the development of glomerulosclerosis. The interaction between AGE and RAGE triggers downstream signaling molecules, including MAPK, p38, SAPK/JNK, ERK1/2, and JAK/STAT. The hexosamine pathway is responsible for generating glucosamine-6-p, which in turn promotes the release of cytokines such as TGF-β, ICAM-1, VCAM-1, TNF-α, CTGF, and PAI-1. The polyol pathway results in a redox imbalance between NADH and NAD+ in diabetes mellitus. Collectively, these processes contribute to the progression of DKD. Abbreviations: DKD: diabetic kidney disease, glucosamine-6-P: glucosamine-6-phosphate, PKC: protein kinase C, AGE: advanced glycation end products, ECM: extracellular matrix, RAGE: receptor for advanced glycation end products, SAPK/JNK: stress-activated protein kinases/Jun amino-terminal kinases, ERK1/2: extracellular signal-regulated kinase 1/2, JAK/STAT: Janus kinase/signal transducers and activators of transcription, TGF-β: transforming growth factor- β, ICAM-1: intercellular adhesion molecule 1, VCAM-1: vascular cell adhesion molecule 1, TNF-α: tumor necrosis factor alpha, CTGF: connective tissue growth factor, PAI-1: plasminogen activator inhibitor 1

Candidate Homo sapiens genes, from OCR of the figure and alias matching: PRRT2, PRKCA, PRKCB, PRKCD, PRKCE, PRKCG, PRKCH, PRKCI, PRKCQ, PRKCZ, PRKD3, COL6A1, COL6A2, COL6A3, COL6A5, COL6A6, COL7A1, COL8A1, COL8A2, COL9A1, COL9A2, COL9A3, COL10A1, COL11A1, COL11A2, COL12A1, COL13A1, COL14A1, COL15A1, COL16A1, COL17A1, COL18A1, COL19A1, COL20A1, COL21A1, COL22A1, COL23A1, COL24A1, COL25A1, COL26A1, COL27A1, COL28A1, COL1A1, COL1A2, COL4A1, COL4A2, COL4A3, COL4A4, COL4A5, COL4A6, COL5A1, COL5A2, COL5A3, AGER, MOK, MAPK1, MAPK3, MAPK11, MAPK12, MAPK13, MAPK14, MAPK8, MAPK9, MAPK10, CRK, AIMP2, GRAP2, AHSA1, POLDIP2, SOAT1, STAT1, STAT2, STAT3, STAT4, STAT6, STAT5A, STAT5B, JAK1, JAK2, JAK3, TYK2, ICAM1, TGFB1, TGFB2, TGFB3, VCAM1, TNF, CCN2, SERPINE1
